CTPS1 (Homo sapiens): relations recorded in Recon X
Pathway Commons derived these pairs by rule from the database's reactions. Any PMIDs belong to those reactions, and may not test the pair.

CTPS1 catalyses a step that follows the step catalysed by ACOT8 [PMID 179827, 9305892]; ADA [PMID 12381379, 15016824]; AGXT2 [PMID 1296212, 3003500, 4762917, 4797019, 4822504, 5059882 and 4 more]; AKR1A1 [PMID 12009299, 12669231]; AKR1B1 [PMID 12009299, 12669231]; ALDH1A3 [PMID 5498429]; ALDH3A1 [PMID 5498429]; ALDH3B1 [PMID 5498429]; ALDH3B2 [PMID 5498429]; ALDH4A1 [PMID 454616, 1296212, 2088925, 3003500, 4762917, 4797019 and 4 more]; AMPD1 [PMID 1400401, 2345176]; AMPD2 [PMID 1400401, 2345176]; AMPD3 [PMID 1400401, 2345176]; AOC1 [PMID 2051998, 3111885, 8920635, 9119395, 9131641, 9653080 and 7 more]; AOC2 [PMID 4156831, 8255365, 8920635, 9653080, 9924972, 10389141 and 5 more]; AOC3 [PMID 2051998, 3111885, 4156831, 7040832, 8255365, 8920635 and 16 more]; CDA [PMID 7923172, 8001985, 8422236, 14744791, 15087440]; CMPK1 [PMID 10462544, 11912132]; CTH [PMID 6461656, 10727430, 15189131]; DCTD [PMID 7642519, 7685356]; ETNPPL [PMID 1296212, 3003500, 4762917, 4797019, 4822504, 5059882 and 4 more]; FTCD [PMID 14697341]; GDA [PMID 10075721]; GMPR [PMID 8188226, 12009299]; GMPR2 [PMID 8188226, 12009299].
CTPS1 catalyses a step that follows the step catalysed by GNPDA1 [PMID 9714720]; GNPDA2 [PMID 9714720]; HAL [PMID 8530107]; HIBCH [PMID 3888072]; HMBS [PMID 2875434]; IDH1 [PMID 319948, 894284, 3003502, 4436326, 5114531]; IDH2 [PMID 319948, 894284, 3003502, 4436326, 5114531]; LDHA [PMID 1296212, 3003500, 4762917, 4797019, 4822504, 5059882 and 3 more]; MAOA [PMID 4156831, 8255365, 8920635, 9653080, 9924972, 10389141 and 5 more]; MAOB [PMID 4156831, 8255365, 8920635, 9653080, 9924972, 10389141 and 5 more]; ME1 [PMID 1296212, 1993674, 3003500, 4762917, 4797019, 4822504 and 2 more]; ME2 [PMID 1296212, 1993674, 3003500, 4762917, 4797019, 4822504 and 2 more]; ME3 [PMID 1296212, 1993674, 3003500, 4762917, 4797019, 4822504 and 2 more]; NME1 [PMID 9924799, 16179339]; NME2 [PMID 9924799, 16179339]; NME3 [PMID 16179339]; NME6 [PMID 16179339]; PNPO [PMID 6380540]; RHBG [PMID 1417776, 8595899, 10444453, 11024028, 12920597, 14966114 and 1 more]; SDS [PMID 12361482]; SI [PMID 11945275]; SLC12A1 [PMID 7629105, 8640224, 10617769, 12657561, 12739168]; SLC12A4 [PMID 8663127, 10187864, 10347194, 10600773, 12657561, 121106695]; SLC12A6 [PMID 8663127, 10187864, 10347194, 10600773, 12657561, 121106695]; SLC12A7 [PMID 8663127, 10187864, 10347194, 10600773, 12657561, 121106695].
CTPS1 catalyses a step that follows the step catalysed by SLC24A2 [PMID 9478004, 10484410, 10662833, 11294880, 12379639, 14770312]; SLC9A1 [PMID 2536298, 2581505, 7631746, 8199403, 8595899, 10444453 and 1 more]; SLC9A2 [PMID 2536298, 2581505, 7631746, 8199403, 8595899, 10444453 and 1 more]; SLC9A3 [PMID 2536298, 2581505, 7631746, 8199403, 8595899, 10444453 and 1 more]; UGP2 [PMID 9119383].
CTPS1 catalyses a step that precedes the step catalysed by AGXT2 [PMID 1296212, 3003500, 4762917, 4797019, 4822504, 5059882 and 4 more]; ALDH4A1 [PMID 454616, 1296212, 2088925, 3003500, 4762917, 4797019 and 4 more]; CDS1 [PMID 3718705, 9115637, 9407135, 10899599, 16179339, 16820675]; CMAS [PMID 9689047, 16179339]; CMPK1 [PMID 10462544, 11912132]; ETNPPL [PMID 1296212, 3003500, 4762917, 4797019, 4822504, 5059882 and 4 more]; MAN1C1 [PMID 319948, 894284, 1296212, 3003500, 3003502, 4436326 and 6 more]; NAGS [PMID 1296212, 3003500, 4762917, 4797019, 4822504, 5059882 and 5 more]; NME1; NME2; NME3; NME6; PCYT1A [PMID 7918629, 9593753, 10899599, 16179339, 16820675]; PCYT1B [PMID 9593753, 10899599, 16179339, 16820675]; PCYT2 [PMID 9083101, 10899599, 16179339, 16820675, 18583706]; QPRT [PMID 422125, 1577759, 4288894, 4803836, 9689047]; RPL36A [PMID 11923312, 12906824, 15893380].
CTPS1 controls consumption of L-glutamine [PMID 1296212, 3003500, 4762917, 4797019, 4822504, 5059882 and 1 more]; UTP(4-) [PMID 10899599, 16179339, 16820675]; ammonium; pyruvate [PMID 1296212, 3003500, 4762917, 4797019, 4822504, 5059882 and 1 more].
CTPS1 controls production of 2-oxoglutaramate [PMID 1296212, 3003500, 4762917, 4797019, 4822504, 5059882 and 1 more]; CTP(4-) [PMID 10899599, 16179339, 16820675]; L-alanine [PMID 1296212, 3003500, 4762917, 4797019, 4822504, 5059882 and 1 more].